p-Hydroxybenzyldesulphoglucosinolate (cpd17430) in ModelSEED biochemistry

formula C14H19NO7S, charge 0; SMILES OC[C@H]1O[C@@H](S/C(Cc2ccc(O)cc2)=N\O)[C@H](O)[C@@H](O)[C@@H]1O; InChIKey SOUNOQPUSGGIJJ-RFEZBLSLSA-N

Synonyms: Desulfo-p-hydroxybenzylglucosinolate; desulfosinalbin

KEGG C17240; MetaCyc CPD-20054

Formed in:
- Adenosine 3-5-bisphosphate + H+ + Sinalbin => 3-phosphoadenylylsulfate + p-Hydroxybenzyldesulphoglucosinolate (rxn14025, EC 2.8.2.-)
- UDP-glucose + p-Hydroxyphenylacetothiohydroximate <=> UDP + p-Hydroxybenzyldesulphoglucosinolate (rxn14194, EC 2.4.1.195)
- Adenosine 3-5-bisphosphate + H+ + sinalbin => 3-phosphoadenylylsulfate + p-Hydroxybenzyldesulphoglucosinolate (rxn46696)